Regulator: KMT2C (lysine methyltransferase 2C)
Species: Homo sapiens
Database: CollecTRI2
Regulator class: transcription cofactor
Content: signed links from curated resources and from text mining of abstracts (ExTRI2); counts in brackets are statements of an increase or a decrease

Activated targets (38):
- ABCB11 (ATP binding cassette subfamily B member 11): ExTRI2 (2 up, 0 down); PMID 21330447
- ABCC2 (ATP binding cassette subfamily C member 2): ExTRI2; PMID 21330447
- CCL2 (C-C motif chemokine ligand 2): ExTRI2 (3 up, 0 down); PMID 33914205, 25817234
- CCL20 (C-C motif chemokine ligand 20): ExTRI2; PMID 35870559
- CD274 (CD274 molecule): ExTRI2, SIGNOR (4 up, 1 down); PMID 30385408, 34830196, 30894297, 36601880
- CDKN1A (cyclin dependent kinase inhibitor 1A): ExTRI2; PMID 11069025
- CDKN1B (cyclin dependent kinase inhibitor 1B): ExTRI2; PMID 11069025
- CDKN2A (cyclin dependent kinase inhibitor 2A): ExTRI2 (5 up, 0 down); PMID 37261974, 35354467
- CEBPA (CCAAT enhancer binding protein alpha): ExTRI2; PMID 32601106
- CEBPB (CCAAT enhancer binding protein beta): ExTRI2 (2 up, 0 down); PMID 32601106
- CEBPD (CCAAT enhancer binding protein delta): ExTRI2 (2 up, 0 down); PMID 32601106
- CXCL8 (C-X-C motif chemokine ligand 8): ExTRI2; PMID 33914205
- DACT2 (dishevelled binding antagonist of beta catenin 2): ExTRI2; PMID 33898109
- ESR1 (estrogen receptor 1): ExTRI2 (3 up, 0 down); PMID 29755131, 31897900
- GRHL2 (grainyhead like transcription factor 2): ExTRI2; PMID 32660626
- HOTAIR (HOX transcript antisense RNA): ExTRI2; PMID 23375982, 24533973
- HOXB9 (homeobox B9): ExTRI2 (3 up, 0 down); PMID 21428455, 27182052
- HOXC10 (homeobox C10): ExTRI2; PMID 22143955
- HOXC13 (homeobox C13): ExTRI2; PMID 19922474
- HOXC6 (homeobox C6): ExTRI2, TRRUST (2 up, 0 down); PMID 21683083
- ICAM1 (intercellular adhesion molecule 1): ExTRI2; PMID 30508726
- IGHD (immunoglobulin heavy constant delta): ExTRI2; PMID 20671152
- IL1B (interleukin 1 beta): ExTRI2; PMID 33914205
- IL6 (interleukin 6): ExTRI2; PMID 35870559
- IRGM (immunity related GTPase M): ExTRI2 (2 up, 0 down); PMID 37705061
- MAFA (MAF bZIP transcription factor A): ExTRI2; PMID 26180087
- MAFB (MAF bZIP transcription factor B): ExTRI2; PMID 26180087
- NR0B2 (nuclear receptor subfamily 0 group B member 2): ExTRI2 (2 up, 0 down); PMID 22034226
- NR1H4 (nuclear receptor subfamily 1 group H member 4): ExTRI2 (2 up, 0 down); PMID 19556342, 22034226
- PIK3R3 (phosphoinositide-3-kinase regulatory subunit 3): ExTRI2 (2 up, 0 down); PMID 35870559
- PLAG1 (PLAG1 zinc finger): ExTRI2; PMID 37415738
- PPARG (peroxisome proliferator activated receptor gamma): ExTRI2; PMID 32601106
- S100A9 (S100 calcium binding protein A9): ExTRI2; PMID 35870559
- SLC10A1 (solute carrier family 10 member 1): ExTRI2 (2 up, 0 down); PMID 21330447
- SYNPO (synaptopodin): ExTRI2; PMID 27855638
- TFAP2A (transcription factor AP-2 alpha): ExTRI2; PMID 19047629
- TNF (tumor necrosis factor): ExTRI2; PMID 33914205
- TNFSF10 (TNF superfamily member 10): ExTRI2; PMID 25779046

Repressed targets (8):
- BGLAP (bone gamma-carboxyglutamate protein): ExTRI2; PMID 37016415
- NODAL (nodal growth differentiation factor): ExTRI2 (0 up, 2 down); PMID 34304711
- MYC (MYC proto-oncogene, bHLH transcription factor): ExTRI2; PMID 35354467
- CTSL (cathepsin L): ExTRI2; PMID 27855638
- CDH2 (cadherin 2): ExTRI2; PMID 30108106
- RUNX2 (RUNX family transcription factor 2): ExTRI2; PMID 37016415
- ALPP (alkaline phosphatase, placental): ExTRI2; PMID 37016415
- SNAI2 (snail family transcriptional repressor 2): ExTRI2; PMID 30108106

Targets with no sign in the literature, given a positive sign by the database's default rules (13):
- BDNF (brain derived neurotrophic factor): ExTRI2; PMID 38043834
- BMAL1 (basic helix-loop-helix ARNT like 1): ExTRI2; PMID 23297224
- CLDN8 (claudin 8): ExTRI2; PMID 35322299
- CORO1A (coronin 1A): ExTRI2; PMID 30256410
- DNMT3A (DNA methyltransferase 3 alpha): ExTRI2; PMID 35449309
- EGR1 (early growth response 1): ExTRI2; PMID 28805231
- GATA4 (GATA binding protein 4): ExTRI2; PMID 28805231
- GLI2 (GLI family zinc finger 2): ExTRI2; PMID 37950038
- ITGAV (integrin subunit alpha V): ExTRI2; PMID 35322299
- KISS1 (KiSS-1 metastasis suppressor): ExTRI2; PMID 29302059
- SMAD3 (SMAD family member 3): ExTRI2; PMID 28805231
- SSTR5 (somatostatin receptor 5): ExTRI2; PMID 31196171
- TNS3 (tensin 3): ExTRI2; PMID 33824309
